Olfr1229 (MGI:MGI:3031063)
Organism: Mus musculus
Type: Gene Ontology causal activity model

Annotated activities:
- Or4c15b acts causally upstream of or within G protein-coupled receptor signaling pathway [sequence alignment: PMID 14611657]
- Or4c15b acts causally upstream of or within sensory perception of smell [sequence alignment: PMID 14611657]
- Or4c15b has olfactory receptor activity [sequence alignment: PMID 14611657]
Other statements:
- Or4c15b (located in membrane) [sequence alignment: PMID 14611657]